Protein: PPP6R2 (protein phosphatase 6 regulatory subunit 2)
Species: Homo sapiens
Database: PhosphoSitePlus regulatory sites
Protein type: Unknown function
UniProt: O75170

Modified sites with a known effect (1):
- S771 phosphorylation: ESGPRCSsPVDTECS | function: molecular association, regulation | process: cell cycle regulation | protein binding: PLK1 (induced) | PMID 29764989
